Reiterer2013 - pseudophosphatase STYX role in ERK signalling (BioModels BIOMD0000000557)

Organism: Homo sapiens
Publication: PMID 23847209
Annotated as: GO:0070372

Reiterer2013 - pseudophosphatase STYX role in ERK signalling
This model is described in the article:
Pseudophosphatase STYX modulates cell-fate decisions and cell migration by spatiotemporal regulation of ERK1/2.
Reiterer V, Fey D, Kolch W, Kholodenko BN, Farhan H.
Proc. Natl. Acad. Sci. U.S.A. 2013 Jul; 110(31): E2934-43
Abstract:
Serine/threonine/tyrosine-interacting protein (STYX) is a catalytically inactive member of the dual-specificity phosphatases (DUSPs) family. Whereas the role of DUSPs in cellular signaling is well explored, the function of STYX is still unknown. Here, we identify STYX as a spatial regulator of ERK signaling. We used predictive-model simulation to test several hypotheses for possible modes of STYX action. We show that STYX localizes to the nucleus, competes with nuclear DUSP4 for binding to ERK, and acts as a nuclear anchor that regulates ERK nuclear export. Depletion of STYX increases ERK activity in both cytosol and nucleus. Importantly, depletion of STYX causes an ERK-dependent fragmentation of the Golgi apparatus and inhibits Golgi polarization and directional cell migration. Finally, we show that overexpression of STYX reduces ERK1/2 activation, thereby blocking PC12 cell differentiation. Overall, our results identify STYX as an important regulator of ERK1/2 signaling critical for cell migration and PC12 cell differentiation.

Compartments: cytosol (size 0.94) GO:0005829; nucleus (size 0.22) GO:0005634

Species
- ERKc: in cytosol; initial 572.5; UniProt P27361 MAPK3
- pERKc: in cytosol; initial 0; UniProt P27361 MAPK3
- ppERKc: in cytosol; initial 0; UniProt P27361 MAPK3
- ERK_ppMEKc: in cytosol; initial 0; UniProt P27361 MAPK3; UniProt Q02750 MAP2K1
- pERK_ppMEKc: in cytosol; initial 0; UniProt P27361 MAPK3; UniProt Q02750 MAP2K1
- DUSPc: in cytosol; initial 100; UniProt Q13115 DUSP4
- pERK_DUSPc: in cytosol; initial 0; UniProt P27361 MAPK3; UniProt Q13115 DUSP4
- ppERK_DUSPc: in cytosol; initial 0; UniProt P27361 MAPK3; UniProt Q13115 DUSP4
- ERKn: in nucleus; initial 1630.9; UniProt P27361 MAPK3
- pERKn: in nucleus; initial 0; UniProt P27361 MAPK3
- ppERKn: in nucleus; initial 0; UniProt P27361 MAPK3
- pERK_DUSPn: in nucleus; initial 0; UniProt P27361 MAPK3; UniProt Q13115 DUSP4
- ppERK_DUSPn: in nucleus; initial 0; UniProt P27361 MAPK3; UniProt Q13115 DUSP4
- STYXn: in nucleus; initial 3000; UniProt Q8WUJ0 STYX
- ERK_STYXn: in nucleus; initial 0; UniProt P27361 MAPK3; UniProt Q8WUJ0 STYX
- pERK_STYXn: in nucleus; initial 0; UniProt P27361 MAPK3; UniProt Q8WUJ0 STYX
- ppERK_STYXn: in nucleus; initial 0; UniProt P27361 MAPK3; UniProt Q8WUJ0 STYX
- duspn: in nucleus; initial 1; UniProt Q13115 DUSP4
- DUSPn: in nucleus; initial 10; UniProt Q13115 DUSP4
- u_ppMEKc_tot: in cytosol; initial 0; UniProt Q02750 MAP2K1
- ppMEKc_tot: in cytosol; initial 0; UniProt Q02750 MAP2K1
- ERKc_obs: in cytosol; initial 0; UniProt P27361 MAPK3
- pERKc_obs: in cytosol; initial 0; UniProt P27361 MAPK3
- ppERKc_obs: in cytosol; initial 0; UniProt P27361 MAPK3
- ERK_ppMEKc_obs: in cytosol; initial 0; UniProt P27361 MAPK3; UniProt Q02750 MAP2K1

Reactions
1. reaction_1: ERKc <=> ERK_ppMEKc
   modifiers: ppMEKc_tot, pERK_ppMEKc, ERKc, ERK_ppMEKc
   rate = k1_ERKc * ERKc * (ppMEKc_tot * cytosol - ERK_ppMEKc * cytosol - pERK_ppMEKc) * cytosol - k2_ERKc * ERK_ppMEKc * cytosol
2. reaction_2: ERK_ppMEKc => pERKc
   modifier: ERK_ppMEKc
   rate = k3_ERKc * ERK_ppMEKc * cytosol
3. reaction_3: pERKc <=> pERK_ppMEKc
   modifiers: ppMEKc_tot, ERK_ppMEKc, pERKc, pERK_ppMEKc
   rate = k1_ERKc * pERKc * (ppMEKc_tot * cytosol - pERK_ppMEKc * cytosol - ERK_ppMEKc) * cytosol - k2_ERKc * pERK_ppMEKc * cytosol
4. reaction_4: pERK_ppMEKc => ppERKc
   modifier: pERK_ppMEKc
   rate = k3_ERKc * pERK_ppMEKc * cytosol
5. reaction_5: ERKc => ERKn
   modifiers: ERKc, ERKn
   rate = k_ERKin * ERKc * cytosol - k_ERKout * ERKn * nucleus
6. reaction_6: pERKc => pERKn
   modifiers: pERKc, pERKn
   rate = k_pERKin * pERKc * cytosol - k_pERKout * pERKn * nucleus
7. reaction_7: ppERKc => ppERKn
   modifiers: ppERKc, ppERKn
   rate = k_ppERKin * ppERKc * cytosol - k_ppERKout * ppERKn * nucleus
8. reaction_8: ppERKc + DUSPc <=> ppERK_DUSPc
   modifiers: ppERKc, DUSPc, ppERK_DUSPc
   rate = (kd1_ppERKc * ppERKc * DUSPc / 0.94 * cytosol - kd2_ppERKc * ppERK_DUSPc) * cytosol
9. reaction_9: ppERK_DUSPc => pERKc + DUSPc
   modifier: ppERK_DUSPc
   rate = kd3_ppERKc * ppERK_DUSPc * cytosol
10. reaction_10: pERKc + DUSPc <=> pERK_DUSPc
   modifiers: pERKc, DUSPc, pERK_DUSPc
   rate = (kd1_pERKc * pERKc * DUSPc / 0.94 * cytosol - kd2_pERKc * pERK_DUSPc) * cytosol
11. reaction_11: pERK_DUSPc => ERKc + DUSPc
   modifier: pERK_DUSPc
   rate = kd3_pERKc * pERK_DUSPc * cytosol
12. reaction_12: ppERKn + DUSPn <=> ppERK_DUSPn
   modifiers: ppERKn, DUSPn, ppERK_DUSPn
   rate = (kd1_ppERKn * ppERKn * DUSPn / 0.22 * nucleus - kd2_ppERKn * ppERK_DUSPn) * nucleus
13. reaction_13: ppERK_DUSPn => pERKn + DUSPn
   modifier: ppERK_DUSPn
   rate = kd3_ppERKn * ppERK_DUSPn * nucleus
14. reaction_14: pERKn + DUSPn <=> pERK_DUSPn
   modifiers: pERKn, DUSPn, pERK_DUSPn
   rate = (kd1_pERKn * pERKn * DUSPn / 0.22 * nucleus - kd2_pERKn * pERK_DUSPn) * nucleus
15. reaction_15: pERK_DUSPn => ERKn + DUSPn
   modifier: pERK_DUSPn
   rate = kd3_pERKn * pERK_DUSPn * nucleus
16. reaction_16: (nothing) => duspn
   modifiers: ppERKn (raises the rate)
   rate = duspn_basal * (1 + duspn_ind * ppERKn^2 / (ppERKn^2 * nucleus + Kduspn^2)) * 0.693 / Tduspn
17. reaction_17: duspn => (nothing)
   modifier: duspn
   rate = duspn * 0.693 / Tduspn * nucleus
18. reaction_18: (nothing) => DUSPn
   modifiers: duspn (raises the rate)
   rate = v2 * duspn / 0.22 * 0.693 / TDUSPn * nucleus
19. reaction_19: DUSPn => (nothing)
   modifier: DUSPn
   rate = DUSPn * 0.693 / TDUSPn * nucleus
20. reaction_20: ERKn + STYXn <=> ERK_STYXn
   modifiers: ERKn, STYXn, ERK_STYXn
   rate = (k1_ES * ERKn * STYXn / 0.22 * nucleus - k2_ES * ERK_STYXn) * nucleus
21. reaction_21: pERKn + STYXn <=> pERK_STYXn
   modifiers: pERKn, STYXn, pERK_STYXn
   rate = (k1_pES * pERKn * STYXn / 0.22 * nucleus - k2_pES * pERK_STYXn) * nucleus
22. reaction_22: ppERKn + STYXn <=> ppERK_STYXn
   modifiers: ppERKn, STYXn, ppERK_STYXn
   rate = (k1_ppES * ppERKn * STYXn / 0.22 * nucleus - k2_ppES * ppERK_STYXn) * nucleus

Rules and equations
- ppMEKc_tot = u_ppMEKc_tot * k_ppMEKc_tot
- ERKc_obs = ERKc
- pERKc_obs = pERKc
- ppERKc_obs = ppERKc
- ERK_ppMEKc_obs = ERK_ppMEKc
- u_ppMEKc_tot = {0 if time < -1; 0 if time < 0; 1 if time < 120; otherwise 1}

Parameters
k_ERKin = 0.144; k_ERKout = 1.08; k_pERKin = 0.144; k_pERKout = 1.08; k_ppERKin = 0.66; k_ppERKout = 0.78; k1_ES = 1; k2_ES = 60; k1_pES = 1; k2_pES = 60; k1_ppES = 1; k2_ppES = 60
k1_ERKc = 1; k2_ERKc = 350; k3_ERKc = 13.2; kd1_ppERKc = 1; kd2_ppERKc = 60; kd3_ppERKc = 0.388; kd1_pERKc = 1; kd2_pERKc = 160; kd3_pERKc = 0.432; kd1_ERKc = 0; kd2_ERKc = 5160; k1_ERKn = 1
k2_ERKn = 350; k3_ERKn = 13.2; kd1_ppERKn = 1; kd2_ppERKn = 60; kd3_ppERKn = 38.88; kd1_pERKn = 1; kd2_pERKn = 160; kd3_pERKn = 43.2; kd1_ERKn = 0; kd2_ERKn = 160; k_ppMEKc_tot = 100; actCompl = 1e-09
duspn_basal = 1; duspn_ind = 20; Kduspn = 1000; Tduspn = 10; v2 = 10; TDUSPn = 45; scale_cytERK_tot = 1; scale_nucERK_tot = 1; scale_cellERK_tot = 1; scale_cytppERK_tot = 1; scale_nucppERK_tot = 1; scale_cellppERK_tot = 0.0193861
scale_tDUSPn = 1; scale_tERK_STYXn = 1